# IL9R / IL2RG
Organism: Homo sapiens

Ligands in cell-cell communication lists:
- interleukin 9 (IL9): listed by Kirouac 2010